Coenzyme A biosynthesis in Leifsonia xyli subsp. xyli (strain CTCB07)

Class: Cofactor biosynthesis

Sub-pathway: CoA from (R)-pantothenate
Step 1 of 5: Pantothenate kinase, gene coaA (Lxx19970), UniProt Q6AD31, EC 2.7.1.33
  (R)-pantothenate + ATP = (R)-4'-phosphopantothenate + ADP + H(+) [RHEA:16373]
  Location: Cytoplasm
  Evidence for the pathway: by sequence model
Step 4 of 5: Phosphopantetheine adenylyltransferase, gene coaD (Lxx09760), UniProt Q6AFJ7, EC 2.7.7.3
  (R)-4'-phosphopantetheine + ATP + H(+) = 3'-dephospho-CoA + diphosphate [RHEA:19801]
  Cofactors: Mg(2+)
  Location: Cytoplasm
  Function: Reversibly transfers an adenylyl group from ATP to 4'-phosphopantetheine, yielding dephospho-CoA (dPCoA) and pyrophosphate.
  Evidence for the pathway: by sequence model
Step 5 of 5: Dephospho-CoA kinase, gene coaE (Lxx11440), UniProt Q6AF53, EC 2.7.1.24
  3'-dephospho-CoA + ATP = ADP + CoA + H(+) [RHEA:18245]
  Location: Cytoplasm
  Evidence for the pathway: by sequence model
